# Briquilimab (USAN/INN)
KEGG drug D12540

Properties
- Formula: C6426H9946N1718O2034S46
- Exact mass: 145197.4805
- Mol weight: 145287.10
- Type: Peptide Monoclonal antibody
- Sequence: (Heavy chain) QVQLVQSGAE VKKPGASVKV SCKASGYTFT SYNMHWVRQA PGQGLEWMGV IYSGNGDTSY NQKFKGRVTI TADKSTSTAY MELSSLRSED TAVYYCARER DTRFGNWGQG TLVTVSSAST KGPSVFPLAP SSKSTSGGTA ALGCLVKDYF PEPVTVSWNS GALTSGVHTF PAVLQSSGLY SLSSVVTVPS SSLGTQTYIC NVNHKPSNTK VDKKVEPKSC DKTHTCPPCP APELLGGPSV FLFPPKPKDT LMISRTPEVT CVVVDVSHED PEVKFNWYVD GVEVHNAKTK PREEQYQSTY RVVSVLTVLH QDWLNGKEYK CKVSNKALPA PIEKTISKAK GQPREPQVYT LPPSRDELTK NQVSLTCLVK GFYPSDIAVE WESNGQPENN YKTTPPVLDS DGSFFLYSKL TVDKSRWQQG NVFSCSVMHE ALHNHYTQKS LSLSPGK (Light chain) DIVMTQSPDS LAVSLGERAT INCRASESVD IYGNSFMHWY QQKPGQPPKL LIYLASNLES GVPDRFSGSG SGTDFTLTIS SLQAEDVAVY YCQQNNEDPY TFGGGTKVEI KRTVAAPSVF IFPPSDEQLK SGTASVVCLL NNFYPREAKV QWKVDNALQS GNSQESVTEQ DSKDSTYSLS STLTLSKADY EKHKVYACEV THQGLSSPVT KSFNRGEC (Disulfide biride: H22-H96, H144-H200, H220-L218, H226-H'226, H229-H'229, H261-H321, H367-H425, H'22-H'96, H'144-H'200, H'220-L'218, H'261-H'321, H'367-H'425, L23-L92, L138-L198, L'23-L'92, L'138-L'198)

Efficacy
- Immunomodulator, Receptor tyrosine kinase inhibitor

Targets
- KIT (CD117)

Pathways of the targets
- MAPK signaling pathway (hsa04010)
- PI3K-Akt signaling pathway (hsa04151)
- Hematopoietic cell lineage (hsa04640)

Class
- Antineoplastic
- DG01918  Tyrosine kinase inhibitor
- DG01917  Receptor tyrosine kinase inhibitor

Classification
- Drug groups > Antineoplastic > DG01918  Tyrosine kinase inhibitor > DG01917  Receptor tyrosine kinase inhibitor
- Target-based classification of drugs > Protein kinases > Receptor tyrosine kinases (RTK) > PDGFR family > KIT (CD117)

Comment
- Conditioning agent, to be used prior to hematopoietic cell diseases

Cross-references
- CAS: 2574591-89-0
- PubChem: 497620953
